Pathway figure: Mechanistic overview of inflammation-induced resistance across therapeutic modalities
Paper: Targeting inflammatory microenvironments: overcoming therapy resistance and immunosuppression. Yumei Zhou, et al. Mol Cancer. 2026;25(NA). PMC13014739, F3
Possible Homo sapiens genes, matched automatically to the figure's text: STAT3, CXCL12, MCL1, XRCC1, BRCA1, MT-CO2

Caption: Mechanistic overview of inflammation-induced resistance across therapeutic modalities. A Chemo- therapy: IL-6/STAT3 activation leads to anti-apoptotic signaling. B Radiation therapy: NF-κB activation leads to DNA repair and repopulation of resistant clones. C Targeted therapy: TGF-β signaling leads to phenotypic plasticity and escape pathways. D Immunotherapy: PGE2 and TGF-β signaling limits T-cell infiltration efficacy and checkpoint blockade
